Organism: Mus musculus
Assembly: Heterotetramer

Components:
Pdgfrb (Platelet-derived growth factor receptor beta, UniProt P05622), 2 copies
Pdgfc (Platelet-derived growth factor C, UniProt Q8CI19), 2 copies

EC: 2.7.10.1
Evidence: biological system reconstruction evidence based on orthology evidence used in manual assertion (ECO:0005544)
References: PMID 15207811, PMID 16279938, PMID 10806482, PMID 11297552

Complex: PDGF receptor beta - PDGF-CC complex
Complex Portal accession: CPX-2914
Also called: PDGFRB-PDGFC heterotetramer; PDGFRB-PDGFC complex; PDGFR beta - PDGF-CC heterotetramer; PDGFR beta - PDGF-CC complex; PDGF receptor beta - PDGF-CC heterotetramer

Platelet-derived growth factor (PDGF) receptors beta (PDGFRbeta) that is activated by its bound ligand, PDGF C-chain. PDGFRbeta is a tyrosine-protein kinase that acts as a cell-surface receptor for PDGFC, and its related B- and D-chains, PDGFB (P31240) and PDGFD (Q925I7). It autophosphorylates on multiple tyrosines upon ligand binding initiating several signalling cascades and phosphorylation of downstream targets. Is a potent mitogen for cells of mesenchymal origin. Plays an essential role in the regulation of embryonic development, cell proliferation, cell migration, survival and chemotaxis. Required for normal skeleton formation during embryonic development, especially for normal development of the craniofacial skeleton and for normal development of the palate. Required for normal skin morphogenesis during embryonic development. Plays an important role in wound healing, where it appears to be involved in three stages: inflammation, proliferation and remodeling. Plays an important role in angiogenesis and blood vessel development. Involved in fibrotic processes, in which transformation of interstitial fibroblasts into myofibroblasts plus collagen deposition occurs. The CUB domain has mitogenic activity in coronary artery smooth muscle cells, suggesting a role beyond the maintenance of the latency of the PDGF domain. In the nucleus, PDGFC seems to have additional function.

Properties: Heterotetramer, consisting of a dimeric ligand, PDGF-CC (CPX-2909), and a receptor, PDGFRbeta, that dimerises upon ligand binding.

Gene Ontology: platelet-derived growth factor receptor binding (GO:0005161); platelet-derived growth factor receptor-beta signaling pathway (GO:0035791); growth factor activity (GO:0008083); platelet-derived growth factor receptor-ligand complex (GO:1990270); platelet-derived growth factor beta-receptor activity (GO:0005019); peptidyl-tyrosine autophosphorylation (GO:0038083)